CDYL2
Organism: Homo sapiens
Identifier: Q8N8U2
Protein name: Chromodomain Y-like protein 2

Regulation collected from pathway and interaction resources:
- AR (Androgen receptor) regulates transcription of CDYL2 [HTRIdb; PMID 20610535]
- FOXP3 (Forkhead box protein P3) regulates transcription of CDYL2 [HTRIdb; PMID 20554955]

Intercellular roles and location: intracellular, transmembrane